Rab7: innate immunity interactions
Curated in InnateDB. Organism: Mus musculus.

- Eed physically associates with Rab7a (physical association). coimmunoprecipitation, stem cell, embryo, PMID 24457600